Reaction: Na(+) (MNXM27) [side 1] + glycine (MNXM29) [side 1] + L-tyrosine (MNXM76) [side 2] = Na(+) (MNXM27) [side 2] + glycine (MNXM29) [side 2] + L-tyrosine (MNXM76) [side 1]
Mass and charge balanced. Transport between compartments.
Compounds:
- Na(+) (MNXM27; chebi:29101), Na, charge 1, SMILES [Na+]
- glycine (MNXM29; chebi:57305), C2H5NO2, charge 0, SMILES [NH3+]CC(=O)[O-]
- L-tyrosine (MNXM76; chebi:58315), C9H11NO3, charge 0, SMILES [NH3+][C@@H](CC1=CC=C(O)C=C1)C(=O)[O-]

The same reaction in each source database:
- BiGG: Glycine [cytosol] + Sodium [cytosol] + L-Tyrosine [extracellular] = L-Tyrosine [cytosol] + Glycine [extracellular] + Sodium [extracellular]
- VMH: Sodium [extracellular] + Glycine [extracellular] + L-tyrosine [cytosol] => Sodium [cytosol] + Glycine [cytosol] + L-tyrosine [extracellular]

Names: Y+LAT2 Utilized transport

Source identifiers: BiGG r1678, VMH r1678
MetaNetX MNXR105620
